Fur - Shewanellaceae
Shewanellaceae, RegPrecise 3

Biological process: Iron homeostasis
Effector: Iron ion, (Fe2+)
Regulator family: FUR
Regulator type: Transcription factor
Regulation mode: repressor (activator)
Genomes: Shewanella sp MR-4 (58 genes); Shewanella sp MR-7 (58 genes); Shewanella sp ANA-3 (65 genes); Shewanella oneidensis MR-1 (58 genes); Shewanella piezotolerans WP3 (70 genes); Shewanella denitrificans OS217 (58 genes); Shewanella frigidimarina NCIMB 400 (39 genes); Shewanella putrefaciens CN-32 (67 genes); Shewanella loihica PV-4 (34 genes); Shewanella baltica OS155 (60 genes); Shewanella amazonensis SB2B (43 genes); Shewanella sp W3-18-1 (62 genes); Shewanella woodyi ATCC 51908 (48 genes); Shewanella pealeana ATCC 700345 (46 genes); Shewanella sediminis HAW-EB3 (35 genes); Shewanella halifaxensis HAW-EB4 (42 genes)
Most common sites: AATTGAAAACTATTATCGTTA, ATTTGATAAGCGTTTTCATTT, TAATGAGAATTGTTATCATCT, GACTGATAATAATTTTCATTT, TAACGATAATAGTTTTCAATT, AAATGAAAATCATTTTTATCA

Regulated gene orthologs, most conserved first:
- feoA (Ferrous iron transport protein A): 16 of 16 genomes (Shewmr4_2505, Shewmr7_2573, Shewana3_2671, SO1783, swp_3271, Sden_2415, Sfri_2617, Sputcn32_1480, Shew_2518, Sbal_1594, Sama_1214, Sputw3181_2621, Swoo_3123, Spea_2691, Ssed_1531, Shal_2777)
- feoB (Ferrous iron transport protein B): 16 of 16 genomes (Shewmr4_2504, Shewmr7_2572, Shewana3_2670, SO1784, swp_3270, Sden_2414, Sfri_2616, Sputcn32_1481, Shew_2517, Sbal_1595, Sama_1215, Sputw3181_2620, Swoo_3122, Spea_2690, Ssed_1532, Shal_2776)
- bfd (Bacterioferritin-associated ferredoxin): 16 of 16 genomes (Shewmr4_0582, Shewmr7_3448, Shewana3_0581, SO0583, swp_0771, Sden_3217, Sfri_3324, Sputcn32_3295, Shew_0552, Sbal_0542, Sama_3040, Sputw3181_0646, Swoo_4187, Spea_3555, Ssed_0782, Shal_3649)
- bfr2 (Bacterioferritin subunit 2): 16 of 16 genomes (Shewmr4_0944, Shewmr7_0982, Shewana3_0946, SO1111, swp_1175, Sden_0990, Sfri_0957, Sputcn32_0948, Shew_2873, Sbal_0932, Sama_2530, Sputw3181_3228, Swoo_3608, Spea_3095, Ssed_2230, Shal_3179)
- bfr1 (Bacterioferritin subunit 1): 16 of 16 genomes (Shewmr4_0945, Shewmr7_0983, Shewana3_0947, SO1112, swp_1176, Sden_0991, Sfri_0958, Sputcn32_0949, Shew_2872, Sbal_0933, Sama_2529, Sputw3181_3227, Swoo_3607, Spea_3094, Ssed_2231, Shal_3178)
- fbpA (ABC iron(III) transporter, periplasmic ligand-binding subunit, FbpA): 15 of 16 genomes (Shewmr4_3347, Shewmr7_0606, Shewana3_3517, SO0744, swp_4107, Sfri_0636, Sputcn32_3227, Shew_0861, Sbal_0812, Sama_0666, Sputw3181_0714, Swoo_0996, Spea_0844, Ssed_0945, Shal_0897)
- COG3182 (PepSY-associated TM helix domain-containing protein): 14 of 16 genomes (Shewmr4_2076, Shewmr7_1899, Shewana3_2196, swp_4369, Sden_0640, Sfri_4033, Sputcn32_1842, Shew_3122, Sbal_2134, Sama_0587, Sputw3181_2167, Swoo_3790, Spea_0710, Ssed_3891)
- SO4423.1 (TonB-dependent ferric achromobactin receptor): 14 of 16 genomes (Shewmr4_0286, Shewmr7_3733, Shewana3_0286, SO4423.1, swp_1134, Sfri_0392, Sputcn32_0401, Shew_1688, Sbal_0298, Sama_1394, Sputw3181_0255, Swoo_0587, Spea_0977, Ssed_1496)
- fbpB (ABC iron(III) transporter, inner membrane subunit, FbpB): 14 of 16 genomes (Shewmr4_3346, Shewmr7_0607, Shewana3_3516, SO0743, swp_4106, Sfri_0637, Sputcn32_3226, Shew_0862, Sama_0667, Sputw3181_0715, Swoo_0997, Spea_0845, Ssed_0946, Shal_0898)
- fbpC (ABC iron(III) transporter, ATPase subunit, FbpC): 14 of 16 genomes (Shewmr4_3345, Shewmr7_0608, Shewana3_3515, SO0742, swp_4105, Sfri_0638, Sputcn32_3225, Shew_0863, Sama_0668, Sputw3181_0716, Swoo_0998, Spea_0846, Ssed_0947, Shal_0899)
- ftn (Ferritin, Ftn): 14 of 16 genomes (Shewmr4_0133, Shewmr7_0127, Shewana3_0132, SO0139, swp_0167, Sputcn32_0132, Shew_0042, Sbal_4222, Sama_0141, Sputw3181_3940, Swoo_4766, Spea_0129, Ssed_4374, Shal_4189)
- Sfri_2008 (Hypothetical protein): 11 of 16 genomes (Shewmr4_2003, Shewmr7_1972, Sden_1854, Sfri_2008, Sputcn32_1997, Sbal_4484, Sama_1788, Swoo_2428, Spea_2212, Ssed_2208, Shal_2195)
- omcA (Surface localized decaheme cytochrome c lipoprotein, OmcA): 11 of 16 genomes (Shewmr4_2509, Shewmr7_2577, Shewana3_2675, SO1779, swp_3275, Shew_2522, Sbal_1590, Sama_1210, Spea_2695, Ssed_1527, Shal_2781)
- mtrD (Periplasmic decaheme cytochrome c, MtrD): 11 of 16 genomes (Shewmr4_2506, Shewmr7_2574, Shewana3_2672, SO1782, swp_3272, Shew_2519, Sbal_1593, Sama_1213, Spea_2692, Ssed_1530, Shal_2778)
- mtrE (Outer membrane protein, MtrE): 11 of 16 genomes (Shewmr4_2507, Shewmr7_2575, Shewana3_2673, SO1781, swp_3273, Shew_2520, Sbal_1592, Sama_1212, Spea_2693, Ssed_1529, Shal_2779)
- mtrF (Surface localized decaheme cytochrome c lipoprotein, MtrF): 11 of 16 genomes (Shewmr4_2508, Shewmr7_2576, Shewana3_2674, SO1780, swp_3274, Shew_2521, Sbal_1591, Sama_1211, Spea_2694, Ssed_1528, Shal_2780)
- tonB (TonB mediated energy transduction system, energy transducer component, TonB): 10 of 16 genomes (Shewana3_3236, SO3670, swp_3979, Sden_0789, Sputcn32_0965, Sbal_0951, Sputw3181_3202, Swoo_4005, Spea_3328, Shal_3400)
- exbB (TonB mediated energy transduction system, inner membrane component, ExbB): 10 of 16 genomes (Shewana3_3237, SO3671, swp_3980, Sden_0788, Sputcn32_0964, Sbal_0950, Sputw3181_3203, Swoo_4006, Spea_3329, Shal_3401)
- exbD (TonB mediated energy transduction system, inner membrane component, ExbD): 10 of 16 genomes (Shewana3_3238, SO3672, swp_3981, Sden_0787, Sputcn32_0963, Sbal_0949, Sputw3181_3204, Swoo_4007, Spea_3330, Shal_3402)
- hmuA (TonB-dependent haem/haemoglobin receptor, HmuA): 10 of 16 genomes (Shewana3_3235, SO3669, swp_3978, Sden_0790, Sputcn32_0966, Sbal_0952, Sputw3181_3201, Swoo_4004, Spea_3327, Shal_3399)
- huvX (Putative heme iron utilization protein): 10 of 16 genomes (Shewana3_3234, SO3668, swp_3976, Sden_0791, Sputcn32_0967, Sbal_0953, Sputw3181_3200, Swoo_4003, Spea_3326, Shal_3398)
- Sfri_4035 (Conserved hypothetical signal peptide protein, possibly porin): 9 of 16 genomes (swp_4367, Sden_0638, Sfri_4035, Shew_3120, Sbal_2014, Sama_0589, Swoo_3788, Spea_0712, Ssed_3889)
- yceI (Protein yceI precursor): 8 of 16 genomes (Shewmr4_1178, Shewmr7_1249, Shewana3_1179, SO3370, Sputcn32_2702, Sbal_3041, Sama_0950, Sputw3181_1309)
- viuA (TonB-dependent receptor): 8 of 16 genomes (Shewmr4_3727, Shewmr7_3798, Shewana3_3923, SO4516, swp_0161, Sden_0621, Sputcn32_0330, Sputw3181_3878)
- hmuB (ABC hemin transporter, periplasmic ligand-binding subunit, HmuB): 8 of 16 genomes (Shewana3_3239, SO3673, swp_3982, Sden_0786, Sputcn32_0962, Swoo_4008, Spea_3331, Shal_3403)
- hmuC (ABC hemin transporter, inner membrane subunit, HmuC): 8 of 16 genomes (Shewana3_3240, SO3674, swp_3983, Sden_0785, Sputcn32_0961, Swoo_4009, Spea_3332, Shal_3404)
- hmuD (ABC hemin transporter, ATPase subunit, HmuD): 8 of 16 genomes (Shewana3_3241, SO_3675, swp_3984, Sden_0784, Sputcn32_0960, Swoo_4010, Spea_3333, Shal_3405)
- Sfri_0810 (Hypothetical protein): 8 of 16 genomes (swp_4049, Sden_0721, Sfri_0810, Shew_0675, Swoo_0790, Spea_0670, Ssed_3793, Shal_3528)
- Sfri_0811 (Imelysin peptidase family lipoprotein): 8 of 16 genomes (swp_4048, Sden_0722, Sfri_0811, Shew_0676, Swoo_0791, Spea_0671, Ssed_3792, Shal_3527)
- Sfri_0812 (Protein of unknown function DUF1111): 8 of 16 genomes (swp_4047, Sden_0723, Sfri_0812, Shew_0677, Swoo_0792, Spea_0672, Ssed_3791, Shal_3526)
- Sfri_2547 (Conserved hypothetical protein): 7 of 16 genomes (Shewmr4_2075, Shewmr7_1900, Shewana3_2195, Sfri_2547, Sputcn32_1843, Sbal_2135, Sputw3181_2166)
- pubA (Putrescine monooxygenase, PubA): 7 of 16 genomes (Shewmr4_1454, Shewmr7_1520, Shewana3_1510, SO3030, Sputcn32_2411, Sbal_2708, Sputw3181_1597)
- pubB (N-hydroxyputrescine-succinyl CoA transferase, PubB): 7 of 16 genomes (Shewmr4_1453, Shewmr7_1519, Shewana3_1509, SO3031, Sputcn32_2412, Sbal_2709, Sputw3181_1596)
- pubC (NTP-dependent putrebactin synthetase, PubC): 7 of 16 genomes (Shewmr4_1452, Shewmr7_1518, Shewana3_1508, SO3032, Sputcn32_2413, Sbal_2710, Sputw3181_1595)
- putA (TonB-dependent ferric putrebactin siderophore receptor, PutA): 7 of 16 genomes (Shewmr4_1451, Shewmr7_1517, Shewana3_1507, SO3033, Sputcn32_2414, Sbal_2711, Sputw3181_1594)
- putB (Ferric putrebactin reductase, PutB): 7 of 16 genomes (Shewmr4_1450, Shewmr7_1516, Shewana3_1506, SO3034, Sputcn32_2415, Sbal_2712, Sputw3181_1593)
- Sama_0590 (TonB-dependent receptor): 7 of 16 genomes (Shewmr4_0630, Shewmr7_3399, Sama_0590, Swoo_3787, Spea_0713, Ssed_3888, Shal_0766)
- piuC (Iron-uptake factor PiuC): 6 of 16 genomes (Shewmr4_3244, Shewmr7_0698, Shewana3_0717, SO3913, Sfri_0612, Sbal_3634)
- Sden_3064 (TonB-dependent receptor): 6 of 16 genomes (Sden_3064, Sfri_3717, Sputcn32_0603, Shew_3097, Sama_3412, Sputw3181_3569)
- Sama_2655 (Conserved hypothetical protein): 5 of 16 genomes (Shewmr4_0920, Shewmr7_0955, Shewana3_0919, Sbal_0904, Sama_2655)
- Sama_2656 (FMN-binding domain protein): 5 of 16 genomes (Shewmr4_0921, Shewmr7_0956, Shewana3_0920, Sbal_0905, Sama_2656)
- Sama_2657 (ApbE family protein, putative): 5 of 16 genomes (Shewmr4_0922, Shewmr7_0957, Shewana3_0921, Sbal_0906, Sama_2657)
- Sama_2658 (Hypothetical protein): 5 of 16 genomes (Shewmr4_0923, Shewmr7_0958, Shewana3_0922, Sbal_0907, Sama_2658)
- Sbal_0657 (Hypothetical protein): 4 of 16 genomes (Sputcn32_3181, Sbal_0657, Sputw3181_0762, Swoo_2460)
- Shewmr4_0304 (TonB-dependent siderophore receptor): 3 of 16 genomes (Shewmr4_0304, Shewmr7_3720, Shewana3_0299)
- Sfri_0202 (Conserved hypothetical protein): 3 of 16 genomes (swp_4138, Sfri_0202, Swoo_1505)
- puiB (Uncharacterized iron-regulated membrane protein, PiuB): 3 of 16 genomes (swp_4136, Sfri_0204, Swoo_1507)
- Sfri_3851 (TonB-dependent siderophore receptor): 3 of 16 genomes (swp_0083, Sden_0609, Sfri_3851)
- adhC (S-(hydroxymethyl)glutathione dehydrogenase (EC 1.1.1.284)): 3 of 16 genomes (swp_2093, Spea_3021, Shal_3111)
- piuB (Uncharacterized iron-regulated membrane protein, PiuB): 3 of 16 genomes (Sden_3065, Shew_1181, Sama_3413)
- pvsB (Vibrioferrin amide bond forming protein PvsB): 2 of 16 genomes (swp_0086, Sden_0588)
- pvsE (Vibrioferrin biosynthesis protein, PvsE): 2 of 16 genomes (swp_0089, Sden_0584)
- ttpc (TonB mediated energy transduction system, inner membrane component, TtpC): 2 of 16 genomes (swp_4953, Sden_2157)
- tprX (TPR repeat-containing protein): 2 of 16 genomes (swp_4947, Sden_2153)
- mtrH (Surface localized decaheme cytochrome c lipoprotein, MtrH): 2 of 16 genomes (swp_3277, Shal_2783)
- omcA3 (Surface localized undecaheme cytochrome c lipoprotein, UndA): 2 of 16 genomes (Sputcn32_1479, Sputw3181_2622)
- omcA2 (Surface localized decaheme cytochrome c lipoprotein, OmcA): 2 of 16 genomes (Swoo_3124, Spea_2697)
- irgA (TonB-dependent receptor): 1 of 16 genomes (SO_4523)
- swp_3303 (TonB-dependent siderophore receptor): 1 of 16 genomes (swp_3303)
- pvsA (Vibrioferrin ligase/carboxylase protein PvsA): 1 of 16 genomes (swp_0085)
- pvsC (Vibrioferrin membrane-spanning transport protein PvsC): 1 of 16 genomes (swp_0087)
- pvsD (Vibrioferrin biosynthesis protein, PvsD): 1 of 16 genomes (swp_0088)
- Sden_0590 (Putative siderophore biosynthesis protein, related to cysteine synthase): 1 of 16 genomes (Sden_0590)
- Sden_0589 (Putative siderophore biosynthesis protein, Ornithine cyclodeaminase (EC 4.3.1.12)): 1 of 16 genomes (Sden_0589)
- Sden_0587 (Putative efflux transmembrane protein in siderophore biosynthesys operon): 1 of 16 genomes (Sden_0587)
- Sden_0586 (Siderophore synthetase superfamily, group A / Siderophore synthetase superfamily, group C): 1 of 16 genomes (Sden_0586)
- Sden_0583 (ParB-like nuclease): 1 of 16 genomes (Sden_0583)
- Sden_0582 (Outer membrane receptor proteins, likely involved in siderophore uptake): 1 of 16 genomes (Sden_0582)
- omp (TonB-dependent siderophore receptor): 1 of 16 genomes (Sfri_3225)
- Swoo_1070 (Hypothetical protein): 1 of 16 genomes (Swoo_1070)
- IucABC (Aerobactin synthetase , IucABC): 1 of 16 genomes (Swoo_0585)
- IucD (lysine N6-hydroxylase, IucD): 1 of 16 genomes (Swoo_0586)
